3-trifluoromethyl-4-nitrophenol
Pimephales promelas, Comparative Toxicogenomics Database, MeSH C003687

Effects on cell and tissue processes:
- 3-trifluoromethyl-4-nitrophenol results in decreased endocrine signaling (PMID 32418241)
- 3-trifluoromethyl-4-nitrophenol affects regulation of testosterone biosynthetic process (PMID 32418241)
